Research progress on TWEAK/Fn14 signaling in chronic wound healing
Research progress on TWEAK/Fn14 signaling in chronic wound healing. Bo Liu, et al. Front Surg. 2026 Apr 29;13(NA). PMC13168118, F2

Signaling pathway activated by TWEAK/Fn14

Text mining of the figure suggests these Homo sapiens genes: TNFSF12, TNFRSF12A, JAK1, JAK2, JAK3, TYK2, MAP3K14, MAP4K4, MAPK1, MAPK3, MAPK11, MAPK12, MAPK13, MAPK14, MAPK8, MAPK9, MAPK10, EPHB2, CRK, AIMP2, GRAP2, AHSA1, POLDIP2, SOAT1, STAT1, STAT2, STAT3, STAT4, STAT6, STAT5A, STAT5B, AKT1, AKT2, AKT3, RELA, CD40, ARHGEF7, ASCC1, H3P40, RELB, CUX1, NFKB2, OAS3, PMEL, SART3, TPX2, SND1, ASCC2, FKBP4, GTF2H4, PMPCB, PSIP1, H3P42
